tabersonine 3-oxygenase
KEGG ortholog K22365
Symbol: CYP71D1
EC: 1.14.14.50

Reactions catalysed:
  16-Methoxytabersonine + [Reduced NADPH---hemoprotein reductase] + Oxygen <=> (3R)-3-Hydroxy-16-methoxy-1,2-didehydro-2,3-dihydrotabersonine + [Oxidized NADPH---hemoprotein reductase] + H2O (R11810)
  Tabersonine + [Reduced NADPH---hemoprotein reductase] + Oxygen <=> (3R)-3-Hydroxy-1,2-didehydro-2,3-dihydrotabersonine + [Oxidized NADPH---hemoprotein reductase] + H2O (R11811)

Pathways:
  Indole alkaloid biosynthesis (map00901)
  Metabolic pathways (map01100)
  Biosynthesis of secondary metabolites (map01110)

Modules:
  Vinblastine biosynthesis, geissoschizine => vinblastine (M00965)

Functional classification:
  KEGG Orthology (KO) > Brite Hierarchies > Protein families: metabolism > Cytochrome P450
  Enzymes > 1. Oxidoreductases > 1.14  Acting on paired donors, with incorporation or reduction of molecular oxygen > 1.14.14  With reduced flavin or flavoprotein as one donor, and incorporation of one atom of oxygen into the other donor > 1.14.14.50  tabersonine 3-oxygenase
  Cytochrome P450 > Cytochrome P450, plant type > CYP71 family

References:
  Qu Y et al. Completion of the seven-step pathway from tabersonine to the anticancer drug precursor vindoline and its assembly in yeast. Proc Natl Acad Sci U S A 112:6224-9 (2015) doi:10.1073/pnas.1501821112
